Pathway figure: Impaired Akt signalling leads to iron accumulation
Paper: hmSOD1 gene mutation‐induced disturbance in iron metabolism is mediated by impairment of Akt signalling pathway. Malgorzata Halon‐Golabek, et al. J Cachexia Sarcopenia Muscle. 2018 Jun;9(3):557-569. PMC5989766, Figure 8
Text mining of the figure suggests these Homo sapiens genes: SOD1, APP, PCBP1

Caption: Impaired Akt signalling leads to iron accumulation. Overexpression of G93A SOD1 leads to p66Shc‐mediated Akt inactivation, FOXO3a activation, and increase level of PCBP1. FOXO3a increase ferritin gene expression what leads to increase ferritin protein level and iron accumulation, which is not overcome by increase in amyloid precursor protein (APP).
